Organism: Saccharomyces cerevisiae S288C
EC: 2.6.1.42

## Function
Catalyzes the first reaction in the catabolism of the essential branched chain amino acids leucine, isoleucine, and valine. Catalyzes the formation of methionine from 2-keto-4-methylthiobutyrate (KMTB) in the methionine salvage pathway primarily using branched chain amino acids (leucine, isoleucine, and valine) as well as lysine and proline as the amino donors. Involved in cell cycle regulation.

## Reactions catalysed
L-Valine + Oxoglutaric acid => L-Glutamic acid + α-Ketoisovaleric acid
L-Leucine + Oxoglutaric acid => L-Glutamic acid + Ketoleucine
L-Isoleucine + Hydrogen Ion => Carbon dioxide + (S)-3-methyl-2-oxopentanoate

Enzyme or complex: Branched-chain-amino-acid aminotransferase, cytosolic (BAT2, UniProt P47176)